C1a-C1a:C1z+*-*+C2c:*-*; C1a-C1a:C1z+*-*+C2c:*-*; C1a-C1a:C1z+*-*+C2c:*-*; C1x-C1b:C1z+*-*+C2b:C1x-C1b; C1x-C2b:C1z+*-*+C1b:C1z-C2c; C1y-C2c:C1z+*-*+C1a:C1x+C1z-C1b+C2b; C1y-C2c:C1z+*-*+C1a:C1x+C2y-C1b+C2b; C1z-C1z:C2y+*-*+O2x:C1a+C1a+C1y-C1a+C1a+C1y; C1z-C2b:C1a+C1x-*+*:C1x+C1z-C1b+C2c; C1z-C2b:C1a+C1y-*+*:C1x+C1y-C1b+C2c; C1z-C2c:C1a+C1y+*-*+*+C1a:C1x+C1z-C1b+C2b; C1z-C2c:C1x-*:C1a+C1b+C1x-C1a+C1b+C2b; C2x-C1b:*-*:C1x+C2y-C1b+C2b; C2y-C2b:C1z-*:C1y+C2x-C2c+C1b; O1a-O2x:*-C1z:C1y-C1y
KEGG reaction class RC02722 (atom-type changes at the reaction centre, the different atoms and the matched atoms)

Substrate-product pairs:
* (S)-2,3-Epoxysqualene / Baruol

Reactions:
* (S)-2,3-Epoxysqualene <=> Baruol (R09917)

Pathways:
* Sesquiterpenoid and triterpenoid biosynthesis (rn00909)

Orthologs:
* baruol synthase [EC:5.4.99.57] (K16206)
